EC 3.2.1.14, chitinase (SABIO-RK enzyme)
Other names: (1->4)-2-acetamido-2-deoxy-beta-D-glucan glycanohydrolase; chitodextrinase; 1,4-beta-poly-N-acetylglucosaminidase; poly-beta-glucosaminidase; beta-1,4-poly-N-acetyl glucosamidinase; poly[1,4-(N-acetyl-beta-D-glucosaminide)] glycanohydrolase
Class: Hydrolases > Glycosidases > Hydrolysing O-glycosyl compounds

Reactions measured:
- H2O + Chitobiose <-> 2 N-Acetyl-D-glucosamine
- H2O + Chitin <-> N-Acetyl-D-glucosamine + Chitin
- H2O + Chitin <-> Chitin + N-Acetyl-D-glucosaminide
- H2O + Glycolchitin <-> N-Acetyl-D-glucosamine
- H2O + 4-Methylumbelliferyl-beta-D-N,N'-diacetylchitobioside <-> 4-Methylumbelliferone + beta-D-N,N'-Diacetylchitobiose
- H2O + p-Nitrophenyl-N,N'-diacetylchitobiose <-> p-Nitrophenol + N,N'-Diacetylchitobiose
- H2O + 4-Methylumbelliferyl-beta-D-N,N',N''-triacetylchitotrioside <-> 4-Methylumbelliferone + N,N',N''-Triacetylchitotriose
- H2O + Tetra-N-acetylchitotetraose <-> Acetate + Tri-N-acetylchitotetraose